yrrT to yrhC operon
Bacillus subtilis 168, SubtiWiki

Genes in order:
1. yrrT (BSU_27280): putative AdoMet-dependent methyltransferase
2. mtnN (BSU_27270): methylthioadenosine nucleosidase
3. mccA (BSU_27260): O-acetylserine-thiol-lyase
4. mccB (BSU_27250): cystathionine lyase/  homocysteine gamma-lyase
5. yrhC (BSU_27240): unknown

Repressed by: cymR
Sigma factor: sigA
Activated by: spx
